Target: AK8
Organism: Homo sapiens
Identifier: Q96MA6
Protein name: Adenylate kinase 8

Regulation collected from pathway and interaction resources:
Binding partners, no direction known: MAP3K7CL [HuRI, IntAct; PMID 25416956, 32296183]

Intercellular roles and location: intracellular